BUD31: innate immunity interactions
Curated in InnateDB. Organism: Homo sapiens.

APP physically associates with BUD31 (physical association). protein array, PMID 21832049
BMI1 physically associates with BUD31 (physical association). coimmunoprecipitation, epithelial cell, prostate gland, PMID 24457600